MNXR134842: b-ketoacyl synthetase (Anteiso-C15:0)

Reaction: 5 malonyl-CoA (MNXM1106093) + (2S)-2-methylbutanoyl-CoA (MNXM1364163) + 10 NADPH (MNXM738702) = 5 CO2 (MNXM13) + fa4 (MNXM4586) + 10 NADP(+) (MNXM5) + 6 CoA (MNXM727276) + 4 H2O (WATER)
Not balanced or not checked.
Compounds:
- malonyl-CoA (MNXM1106093; chebi:57384), C24H33N7O19P3S, charge -5, SMILES CC(C)(COP(=O)([O-])OP(=O)([O-])OC[C@H]1O[C@@H](N2C=NC3=C2N=CN=C3N)[C@H](O)[C@@H]1OP(=O)([O-])[O-])[C@@H](O)C(=O)NCCC(=O)NCCSC(=O)CC(=O)[O-]
- (2S)-2-methylbutanoyl-CoA (MNXM1364163; chebi:88166), C26H40N7O17P3S, charge -4, SMILES CC[C@H](C)C(=O)SCCNC(=O)CCNC(=O)[C@H](O)C(C)(C)COP(=O)([O-])OP(=O)([O-])OC[C@H]1O[C@@H](N2C=NC3=C2N=CN=C3N)[C@H](O)[C@@H]1OP(=O)([O-])[O-]
- NADPH (MNXM738702; chebi:57783), C21H26N7O17P3, charge -4, SMILES NC(=O)C1=CN([C@@H]2O[C@H](COP(=O)([O-])OP(=O)([O-])OC[C@H]3O[C@@H](N4C=NC5=C4N=CN=C5N)[C@H](OP(=O)([O-])[O-])[C@@H]3O)[C@@H](O)[C@H]2O)C=CC1
- CO2 (MNXM13; chebi:16526), CO2, charge 0, SMILES O=C=O
- fa4 (MNXM4586; seedM:cpd11438)
- NADP(+) (MNXM5; chebi:58349), C21H25N7O17P3, charge -3, SMILES NC(=O)C1=CC=C[N+]([C@@H]2O[C@H](COP(=O)([O-])OP(=O)([O-])OC[C@H]3O[C@@H](N4C=NC5=C4N=CN=C5N)[C@H](OP(=O)([O-])[O-])[C@@H]3O)[C@@H](O)[C@H]2O)=C1
- CoA (MNXM727276; chebi:57287), C21H32N7O16P3S, charge -4, SMILES CC(C)(COP(=O)([O-])OP(=O)([O-])OC[C@H]1O[C@@H](N2C=NC3=C2N=CN=C3N)[C@H](O)[C@@H]1OP(=O)([O-])[O-])[C@@H](O)C(=O)NCCC(=O)NCCS
- H2O (WATER; mnx:WATER), H2O, charge 0, SMILES [H]O[H]

The same reaction in each source database:
- ModelSEED rxn05279 (b-ketoacyl synthetase (Anteiso-C15:0); KAS4): 10 NADPH + 14 H+ + 5 Malonyl-CoA + 2-Methylbutyryl-CoA = 4 H2O + 10 NADP + 6 CoA + 5 CO2 + fa4
